Transport Extracellular in Lactococcus lactis
Subsystem of Flahaut2013 - Genome-scale metabolic model of L.lactis (MG1363) (BioModels MODEL1310300000), a genome-scale metabolic model of Lactococcus lactis. It holds 2 reactions and 6 genes.

reaction | equation | compartment | EC | gene rule | PMID
Galactitol transport via PEPPyr PTS | Galactitol [extracellular] + Phosphoenolpyruvate [cytoplasm] -> Galactitol 1 phosphate [cytoplasm] + Pyruvate [cytoplasm] | several | - | llmg_0126 and llmg_0127 | -
spermidine transport via ABC system | ATP [cytoplasm] + H2O [cytoplasm] + Spermidine [extracellular] -> ADP [cytoplasm] + H [cytoplasm] + Phosphate [cytoplasm] + Spermidine [cytoplasm] | several | 3.6.3.31 | llmg_1328 and llmg_1327 and llmg_1326 and llmg_1325 | -

Genes: llmg_0126, llmg_0127, llmg_1328, llmg_1327, llmg_1326, llmg_1325